A model of mTOR signaling pathways involved in AS
mTOR signaling promotes foam cell formation and inhibits foam cell egress through suppressing the SIRT1 signaling pathway. Haixiang Zheng, et al. Mol Med Rep. 2017 Sep;16(3):3315-3323. PMC5548025, Figure 7

A model of mTOR signaling pathways involved in AS. Solid line with arrows represents activation of gene expression; lines without arrows indicate suppression of gene expression.

Candidate Homo sapiens genes, from OCR of the figure and alias matching: MTOR, SIRT1, ABCA1, CCR7
